Functional roles, each with the reactions it catalyses.

Threonine dehydratase (EC 4.3.1.19)
  rxn00737: L-Threonine => NH3 + 2-Oxobutyrate
Threonine dehydratase biosynthetic (EC 4.3.1.19)
  rxn00737: L-Threonine => NH3 + 2-Oxobutyrate
Threonine dehydratase, catabolic (EC 4.3.1.19)
  rxn00737: L-Threonine => NH3 + 2-Oxobutyrate
Acetolactate synthase large subunit (EC 2.2.1.6)
  rxn00011: CO2 + 2-Hydroxyethyl-ThPP <=> Pyruvate + TPP + H+
  rxn02185: TPP + ALCTT <=> Pyruvate + 2-Hydroxyethyl-ThPP
  rxn03194: 2-Oxobutyrate + 2-Hydroxyethyl-ThPP <=> TPP + 2-Aceto-2-hydroxybutanoate
Acetolactate synthase small subunit (EC 2.2.1.6)
  rxn00011: CO2 + 2-Hydroxyethyl-ThPP <=> Pyruvate + TPP + H+
  rxn02185: TPP + ALCTT <=> Pyruvate + 2-Hydroxyethyl-ThPP
  rxn03194: 2-Oxobutyrate + 2-Hydroxyethyl-ThPP <=> TPP + 2-Aceto-2-hydroxybutanoate
Acetolactate synthase small subunit (EC 2.2.1.6), Xanthomonadales type
  rxn00011: CO2 + 2-Hydroxyethyl-ThPP <=> Pyruvate + TPP + H+
  rxn02185: TPP + ALCTT <=> Pyruvate + 2-Hydroxyethyl-ThPP
  rxn03194: 2-Oxobutyrate + 2-Hydroxyethyl-ThPP <=> TPP + 2-Aceto-2-hydroxybutanoate
Acetolactate synthase small subunit (EC 2.2.1.6), predicted
  rxn00011: CO2 + 2-Hydroxyethyl-ThPP <=> Pyruvate + TPP + H+
  rxn02185: TPP + ALCTT <=> Pyruvate + 2-Hydroxyethyl-ThPP
  rxn03194: 2-Oxobutyrate + 2-Hydroxyethyl-ThPP <=> TPP + 2-Aceto-2-hydroxybutanoate
Acetolactate synthase small subunit (EC 2.2.1.6), predicted, Archaeal type
  rxn00011: CO2 + 2-Hydroxyethyl-ThPP <=> Pyruvate + TPP + H+
  rxn02185: TPP + ALCTT <=> Pyruvate + 2-Hydroxyethyl-ThPP
  rxn03194: 2-Oxobutyrate + 2-Hydroxyethyl-ThPP <=> TPP + 2-Aceto-2-hydroxybutanoate
Acetolactate synthase small subunit (EC 2.2.1.6), predicted, Archaeal type 2
  rxn00011: CO2 + 2-Hydroxyethyl-ThPP <=> Pyruvate + TPP + H+
  rxn02185: TPP + ALCTT <=> Pyruvate + 2-Hydroxyethyl-ThPP
  rxn03194: 2-Oxobutyrate + 2-Hydroxyethyl-ThPP <=> TPP + 2-Aceto-2-hydroxybutanoate
Valine--pyruvate aminotransferase (EC 2.6.1.66)
  rxn00904: Pyruvate + L-Valine <=> L-Alanine + 3-Methyl-2-oxobutanoate
2-isopropylmalate synthase (EC 2.3.3.13)
  rxn00902: CoA + H+ + 2-Isopropylmalate <=> H2O + Acetyl-CoA + 3-Methyl-2-oxobutanoate
Branched-chain amino acid aminotransferase (EC 2.6.1.42)
  rxn00806: 2-Oxoglutarate + L-Leucine <=> L-Glutamate + 4MOP
  rxn00903: 2-Oxoglutarate + L-Valine <=> L-Glutamate + 3-Methyl-2-oxobutanoate
  rxn01575: 2-Oxoglutarate + L-Isoleucine <=> L-Glutamate + 3MOP
Leucine dehydrogenase (EC 1.4.1.9)
  rxn00804: H2O + NAD + L-Leucine <=> NADH + NH3 + H+ + 4MOP
  rxn01045: H2O + NAD + L-Valine <=> NADH + NH3 + H+ + 3-Methyl-2-oxobutanoate
  rxn01573: H2O + NAD + L-Isoleucine <=> NADH + NH3 + H+ + 3MOP
Ketol-acid reductoisomerase (EC 1.1.1.86)
  rxn01790: NADP + Pantoate <=> NADPH + H+ + 2-Dehydropantoate
  rxn02186: NADPH + H+ + ALCTT <=> NADP + 2,3-Dihydroxy-isovalerate
  rxn02187: ALCTT <=> 2-Oxo-3-hydroxyisovalerate
  rxn03068: NADP + 2,3-Dihydroxy-isovalerate <=> NADPH + H+ + 2-Oxo-3-hydroxyisovalerate
  rxn03435: NADP + 2,3-Dihydroxy-3-methylvalerate <=> NADPH + H+ + (R)-3-Hydroxy-3-methyl-2-oxopentanoate
  rxn03436: 2-Aceto-2-hydroxybutanoate <=> (R)-3-Hydroxy-3-methyl-2-oxopentanoate
Dihydroxy-acid dehydratase (EC 4.2.1.9)
  rxn00898: 2,3-Dihydroxy-isovalerate => H2O + 3-Methyl-2-oxobutanoate
  rxn03437: 2,3-Dihydroxy-3-methylvalerate => H2O + 3MOP
3-isopropylmalate dehydratase large subunit (EC 4.2.1.33)
  rxn02789: 2-Isopropylmalate <=> H2O + 2-Isopropylmaleate
  rxn02811: 3-Isopropylmalate <=> H2O + 2-Isopropylmaleate
3-isopropylmalate dehydratase small subunit (EC 4.2.1.33)
  rxn02789: 2-Isopropylmalate <=> H2O + 2-Isopropylmaleate
  rxn02811: 3-Isopropylmalate <=> H2O + 2-Isopropylmaleate
3-isopropylmalate dehydrogenase (EC 1.1.1.85)
  rxn03062: NAD + 3-Isopropylmalate <=> NADH + H+ + 2-isopropyl-3-oxosuccinate

Name of this SEED subsystem: Branched-Chain Amino Acid Biosynthesis
Class: Amino Acids and Derivatives > Branched-chain amino acids